Characterised fungal biosynthetic genes: guanacastepene U (FunBGCs)

Organism: Candolleomyces candolleanus

Genes, in cluster order
- psaA (WKM69307.1): cytochrome P450 monooxygenase PsaA

References: PMID 37439572